MNXR130482: reaction in the MetaNetX namespace

Reaction: IFNRJ2 = 2 IFNRJ
Not balanced or not checked.

The same reaction in each source database:
- SABIO-RK 11404: 2 IFNRJ = IFNRJ2
